Hmx2 (MGI:MGI:107159)
Organism: Mus musculus
Type: Gene Ontology causal activity model

Annotated activities:
- Hmx2 acts causally upstream of or within positive regulation of mRNA splicing, via spliceosome [mutant phenotype: PMID 23636947]
- Hmx2 acts causally upstream of or within positive regulation of cell population proliferation [mutant phenotype: PMID 11748138]
- Hmx2 acts causally upstream of or within inner ear morphogenesis [genetic interaction: PMID 15363417]
- Hmx2 acts causally upstream of or within brain development (results in development of future neurohypophysis) [genetic interaction: PMID 15363417]